Glycogen biosynthesis in Cricetulus griseus (Chinese hamster) (Cricetulus barabensis griseus)

Class: Glycan biosynthesis

Member: UTP--glucose-1-phosphate uridylyltransferase, gene UGP2, UniProt O35156, EC 2.7.7.9
  alpha-D-glucose 1-phosphate + UTP + H(+) => UDP-alpha-D-glucose + diphosphate [RHEA:19889]
  Location: Cytoplasm
  Evidence for the pathway: by similarity
